Regulog: ArgR - Bacteroidaceae
Species: Bacteroidaceae
Database: RegPrecise 3
Biological process: Arginine biosynthesis
Effector: Arginine
Regulator family: ArgR
Regulator type: Transcription factor
Regulation mode: repressor
Genomes: Bacteroides thetaiotaomicron VPI-5482 (5 genes); Bacteroides fragilis NCTC 9343 (5 genes); Bacteroides ovatus ATCC 8483 (5 genes); Bacteroides uniformis ATCC 8492 (6 genes); Bacteroides vulgatus ATCC 8482 (5 genes); Bacteroides stercoris ATCC 43183 (6 genes); Bacteroides eggerthii DSM 20697 (7 genes); Bacteroides dorei DSM 17855 (5 genes); Bacteroides plebeius DSM 17135 (5 genes); Bacteroides cellulosilyticus DSM 14838 (6 genes); Bacteroides coprophilus DSM 18228 (5 genes)
Most common sites: TTAGAATAATTATACAAT, TTAGAATAATTATACAGA, TAAGAATAATTATACAGA, TTAGAATAATTATACAAG, TCAGAATAATTATGCAGT, TTAGAATAATTATGCAGT

Regulated gene orthologs, most conserved first:
- argR (Arginine regulatory protein ArgR): 11 of 11 genomes (BT3762, BF0483, BACOVA_03592, BACUNI_00423, BVU_0594, BACSTE_00373, BACEGG_03661, BACDOR_01176, BACPLE_03785, BACCELL_01193, BACCOPRO_03285)
- argA2 (Predicted N-succinyl-L-glutamate synthase (EC 2.3.1.-)): 11 of 11 genomes (BT3761, BF0482, BACOVA_03591, BACUNI_00424, BVU_0593, BACSTE_00374, BACEGG_03660, BACDOR_01177, BACPLE_03784, BACCELL_01194, BACCOPRO_03286)
- argG (Argininosuccinate synthase (EC 6.3.4.5)): 11 of 11 genomes (BT3760, BF0481, BACOVA_03590, BACUNI_00425, BVU_0592, BACSTE_00375, BACEGG_03659, BACDOR_01178, BACPLE_03783, BACCELL_01195, BACCOPRO_03287)
- argC (N-acetyl-gamma-glutamyl-phosphate reductase (EC 1.2.1.38)): 11 of 11 genomes (BT3759, BF0480, BACOVA_03589, BACUNI_00427, BVU_0591, BACSTE_00377, BACEGG_03657, BACDOR_01179, BACPLE_03782, BACCELL_01197, BACCOPRO_03288)
- argD (Acetylornithine aminotransferase (EC 2.6.1.11)): 11 of 11 genomes (BT3758, BF0479, BACOVA_03588, BACUNI_00428, BVU_0590, BACSTE_00378, BACEGG_03655, BACDOR_01180, BACPLE_03781, BACCELL_01198, BACCOPRO_03289)
